A KEGG ortholog group

Functional classification
  KEGG Orthology (KO) > Not Included in Pathway or Brite > Unclassified: signaling and cellular processes > Signaling proteins

The ortholog described above: IGF-like family receptor 1
KEGG ortholog K25560
Symbol: IGFLR1

Genes in model organisms
  Homo sapiens (human): IGFLR1
  Mus musculus (house mouse): Igflr1
  Rattus norvegicus (rat): Igflr1
  Danio rerio (zebrafish): igflr1

References
  Lobito AA et al. Murine insulin growth factor-like (IGFL) and human IGFL1 proteins are induced in inflammatory skin conditions and bind to a novel tumor necrosis factor receptor family member, IGFLR1. J Biol Chem 286:18969-81 (2011) doi:10.1074/jbc.M111.224626
